# Brompheniramine
KEGG drug group DG01097

## Class
- Anti-allergic agent
- DG01557  Histamine receptor antagonist
- DG01482  Histamine receptor H1 antagonist

## Members
- D07543  Brompheniramine (INN)
- D00663  Brompheniramine maleate (USP)

## Comment
- ATC code: R06AB01
